Acetylcysteine
Bos taurus, Comparative Toxicogenomics Database, MeSH D000111

Acetylcysteine results in decreased expression of protein:
- HSPA5, TP53 (PMID 31339623)

Acetylcysteine affects the expression of protein:
- HMOX1 (PMID 19131585)

Interactions in context:
- Acetylcysteine inhibits the reaction [Oxygen promotes the reaction [HSPA1B protein binds to AIFM1 protein]] (PMID 26066050)
- Acetylcysteine inhibits the reaction [Acrolein results in increased metabolism of ALB protein] (PMID 23220588)
- Acetylcysteine inhibits the reaction [apalutamide binds to ALB protein] (PMID 31538772)
- Acetylcysteine inhibits the reaction [chloroacetaldehyde results in increased metabolism of ALB protein] (PMID 23220588)
- Acetylcysteine inhibits the reaction [[epigallocatechin gallate co-treated with arsenite] affects the localization of BAX protein] (PMID 26375285)
- Acetylcysteine inhibits the reaction [[epigallocatechin gallate co-treated with arsenite] results in increased activity of CASP3 protein] (PMID 26375285)
- Acetylcysteine inhibits the reaction [epigallocatechin gallate promotes the reaction [arsenite results in increased activity of CASP8 protein]] (PMID 26375285)
- Acetylcysteine inhibits the reaction [epigallocatechin gallate promotes the reaction [arsenite results in increased activity of CASP9 protein]] (PMID 26375285)
- Acetylcysteine inhibits the reaction [3,3',4,5'-tetrahydroxystilbene results in increased expression of HMOX1 protein] (PMID 16243536)
- Acetylcysteine promotes the reaction [3-O-caffeoyl-1-methylquinic acid results in increased expression of HMOX1 mRNA] (PMID 14732289)
- Acetylcysteine inhibits the reaction [Oxygen results in increased expression of HSPA1B protein] (PMID 26066050)
- Acetylcysteine inhibits the reaction [15-deoxy-delta(12,14)-prostaglandin J2 inhibits the reaction [IL6 protein results in increased expression of ICAM1 mRNA]] (PMID 16413037)
- Acetylcysteine inhibits the reaction [15-deoxy-delta(12,14)-prostaglandin J2 inhibits the reaction [IL6 protein results in increased phosphorylation of STAT3 protein]] (PMID 16413037)
- Acetylcysteine promotes the reaction [cyanidin inhibits the reaction [IL6 protein results in increased phosphorylation of STAT3 protein]] (PMID 17320913)
- Acetylcysteine promotes the reaction [[[LPO protein co-treated with Hydrogen Peroxide] results in increased oxidation of Acrylonitrile] which results in increased chemical synthesis of Cyanides] (PMID 19825401)
- Acetylcysteine inhibits the reaction [TNF protein results in increased expression of MMP3 mRNA] (PMID 10336562)
- Acetylcysteine inhibits the reaction [Hydrogen Peroxide results in increased expression of NOS3 mRNA] (PMID 10679488)
- Acetylcysteine inhibits the reaction [SAO protein results in increased oxidation of Spermine] (PMID 10942576)

Effects on cell and tissue processes:
- Acetylcysteine inhibits the reaction [[epigallocatechin gallate co-treated with arsenite] results in increased apoptotic process], in Aorta, Endothelial Cells, Cells, Cultured (PMID 26375285)
- Acetylcysteine inhibits the reaction [[SAO protein results in increased oxidation of Spermine] which results in increased cell death], in Leukocytes, Cell Line, Tumor (PMID 10942576)
- Acetylcysteine affects reactive oxygen species metabolic process, in Oocytes, Cells, Cultured (PMID 23712640)
- Acetylcysteine inhibits the reaction [Cyclosporine results in increased superoxide anion generation], in Aorta, Endothelial Cells, Cells, Cultured, Mitochondria (PMID 20106845)
